Reaction: NADP(+) (MNXM5) + 4beta-methylzymosterol-4alpha-carboxylate (MNXM732410) + H2O (WATER) = O2 (MNXM735438) + NADPH (MNXM738702) + 4beta-methylzymosterol-4alpha-carbaldehyde (MNXM739477)
Mass and charge balanced.
Compounds:
- NADP(+) (MNXM5; chebi:58349), C21H25N7O17P3, charge -3, SMILES NC(=O)C1=CC=C[N+]([C@@H]2O[C@H](COP(=O)([O-])OP(=O)([O-])OC[C@H]3O[C@@H](N4C=NC5=C4N=CN=C5N)[C@H](OP(=O)([O-])[O-])[C@@H]3O)[C@@H](O)[C@H]2O)=C1
- 4beta-methylzymosterol-4alpha-carboxylate (MNXM732410; chebi:64925), C29H45O3, charge -1, SMILES CC(C)=CCC[C@@H](C)[C@H]1CC[C@H]2C3=C(CC[C@]12C)[C@@]1(C)CC[C@H](O)[C@@](C)(C(=O)[O-])[C@@H]1CC3
- H2O (WATER; mnx:WATER), H2O, charge 0, SMILES [H]O[H]
- O2 (MNXM735438; chebi:15379), O2, charge 0, SMILES O=O
- NADPH (MNXM738702; chebi:57783), C21H26N7O17P3, charge -4, SMILES NC(=O)C1=CN([C@@H]2O[C@H](COP(=O)([O-])OP(=O)([O-])OC[C@H]3O[C@@H](N4C=NC5=C4N=CN=C5N)[C@H](OP(=O)([O-])[O-])[C@@H]3O)[C@@H](O)[C@H]2O)C=CC1
- 4beta-methylzymosterol-4alpha-carbaldehyde (MNXM739477; chebi:87287), C29H46O2, charge 0, SMILES CC(C)=CCC[C@@H](C)[C@H]1CC[C@H]2C3=C(CC[C@]12C)[C@@]1(C)CC[C@H](O)[C@@](C)(C=O)[C@@H]1CC3

The same reaction in each source database:
- ModelSEED: NADPH + O2 + 4alpha-formyl-4beta-methyl-5alpha-cholesta-8,24-dien-3beta-ol = H2O + NADP + 4alpha-Methylzymosterol-4-carboxylate

Names: RXN66-312.c.metaexp.NADP_NADPH; RXN66-312-(NADP); reac_1241; RXN66-312.e.metaexp.NADP_NADPH; RXN66-312.r.metaexp.NADP_NADPH
EC numbers: 1.14.13.72 (Transferred entry: 1.14.18.9)
Source identifiers: ModelSEED rxn26918, ModelSEED rxn31039, ModelSEED rxn37516, ModelSEED rxn37518
MetaNetX MNXR177926
